Enzyme: dimethylallyltranstransferase
EC 2.5.1.1
Class: Transferases > Transferring alkyl or aryl groups, other than methyl groups > Transferring alkyl or aryl groups, other than methyl groups (only sub-subclass identified to date)
Systematic name: prenyl-diphosphate:3-methylbut-3-en-1-yl-diphosphate prenyltranstransferase
Also called: geranyl-diphosphate synthase; prenyltransferase; dimethylallyltransferase; DMAPP:IPP-dimethylallyltransferase; (2E,6E)-farnesyl diphosphate synthetase; diprenyltransferase; geranyl pyrophosphate synthase; geranyl pyrophosphate synthetase; trans-farnesyl pyrophosphate synthetase; dimethylallyl-diphosphate:isopentenyl-diphosphate dimethylallyltranstransferase

Reaction
- prenyl diphosphate + 3-methylbut-3-en-1-yl diphosphate = diphosphate + geranyl diphosphate

Reactions in KEGG
- Dimethylallyl diphosphate + Isopentenyl diphosphate <=> Diphosphate + Geranyl diphosphate (R01658)

Substrates
- prenyl diphosphate; 3-methylbut-3-en-1-yl diphosphate

Products
- diphosphate; geranyl diphosphate

Pathways
- Terpenoid backbone biosynthesis (map00900)
- Biosynthesis of various other secondary metabolites (map00997)
- Metabolic pathways (map01100)
- Biosynthesis of secondary metabolites (map01110)

Comment
- This enzyme will not accept larger prenyl diphosphates as efficient donors.

Orthologs
- farnesyl diphosphate synthase (FDPS, K00787): human FDPS; budding yeast ERG20; Arabidopsis FPS2, FPS1
- farnesyl diphosphate synthase (ispA, K00795): E. coli ispA
- geranylgeranyl diphosphate synthase, type I (idsA, K13787)
- geranyl diphosphate synthase (GPS, K14066): Arabidopsis GPS1
- geranylgeranyl diphosphate synthase, type II (GGPS, K13789): Arabidopsis GGPS6, AT2G18620, GGPS4, GGPS2, AT3G14510, AT3G14530, GGPS3, AT3G20160, AT3G29430, AT3G32040, GGPS1, GGR
- geranylgeranyl diphosphate synthase, type III (GGPS1, K00804): human GGPS1; budding yeast BTS1

History
- EC 2.5.1.1 created 1961

References
- Banthorpe DV et al. Biosynthesis of geraniol and nerol in cell-free extracts of Tanacetum vulgare. Phytochemistry 15:91-100 (1976)
- Sagami H et al. A new prenyltransferase from Micrococcus lysodeikticus. Biochem Biophys Res Commun 85:572-8 (1978) PMID:736921
